Different impacts of MNPs-MHT at cellular and subcellular levels
Magnetic nanomaterials for hyperthermia-based therapy and controlled drug delivery. Yu Chen, et al. Bioact Mater. 2025 Nov;53(NA). PMC12320187, F4

Schematic representation of the different impacts of MNPs-MHT at cellular and subcellular levels. (a) Ion-interferential cell cycle arrest for melanoma treatment. Reproduced with permission [127]. Copyright 2024, Published by Elsevier B.V. on behalf of Chinese Chemical Society and Institute of Materia Medica, Chinese Academy of Medical Sciences. (b) Schematic of the SMSI strategy to prevent tumor proliferation and metastasis. Reproduced with permission [129]. Copyright 2022, Wiley-VCH GmbH. (c) Schematic illustration of synergistic therapy based on Zn-LDH@Mg implants under an AMF. Zn-LDH was synthesized on the surface of Mg implants by a hydrothermal method to obtain Zn-LDH@Mg implants. The implants exhibited significant eddy-thermal properties, which increased intracellular Zn2+ uptake, activated the Caspase-1/GSDMD-dependent pyroptosis pathway in cancer cells, and triggered a systemic immune response, effectively enhancing the therapeutic effects. Reproduced with permission [131]. Copyright 2024, Wiley-VCH GmbH. (d) Cellular and subcellular biological effects derived from MNPs-MHT. Reproduced with permission [133]. Copyright 2021, The Authors

Text mining of the figure suggests these Homo sapiens genes: PLK4, GSDMD, CCND1
Text mining of the figure suggests these Mus musculus genes: mn, Plk4, gs, Gs, Gsdmd, Ccnd1, Ctl1, oh
